Organism: Mus musculus
Source: CORUM
Cell line: MEF cells
Purification: coimmunoprecipitation
Reference: PMID 25403183

Subunits (3):
- Mycbp (MYC binding protein): C-Myc-binding protein
- Gli2 (GLI-Kruppel family member GLI2): Zinc finger protein GLI2
- Sufu (SUFU negative regulator of hedgehog signaling): Suppressor of fused homolog

Complex: Sufu-Mycbp-Gli1 complex
